Reaction: H+ + NADPH + O2 + Hydroquinone <-> H2O + NADP+ + Benzene-1,2,4-triol (SABIO-RK)

Kluyveromyces marxianus: NAD(P)H dehydrogenase (quinone) (EC 1.6.5.2), QOR (Q8NJJ9). Source: Molecular cloning and characterization of an NADPH quinone oxidoreductase from Kluyveromyces marxianus (PMID 14536026).
  - O2 + Hydroquinone + NADPH + H+ => Benzene-1,2,4-triol + NADP+ + H2O; rate law Michaelis-Menten; recombinant; pH 6.5, 25 °C; Km(Hydroquinone) 0.6475 M, concentration(NADPH) 0.0002 M, kcat 26.67 s^-1, kcat/Km(Hydroquinone) 41.17 M^-1 s^-1